Organism: Homo sapiens

Complexes listed under this subunit:
- [this subunit] x2 [PDB; PDB:6dbp, PDB:6nty]

Subunit: MSI2